PDCD5 (Homo sapiens): relations recorded in PhosphoSitePlus

PDCD5 has its phosphorylation controlled by CSNK2A1 [PMID 15302935, 16674116, 18318008, 18452278, 18669648, 19362540 and 40 more].